Caption: Modes of action of estrogen receptors. Estrogen receptors can exert their effects in several ways. 1. Estrogen + nuclear ER, dimerization, direct DNA binding. 2. Estrogen + nuclear ER + transcription factor, DNA binding. 3. Phosphorylation of transcription factor through an estrogen dependent or independent pathway, DNA binding without ER. 4. Phosphorylation of nuclear ER through an estrogen dependent or independent pathway, DNA binding without estrogen ligand. 5a. Non-genomic effect of estrogen via GPER endoplasmic reticulum membrane bound ER, Ca2+signalling activated. 5b. Non-genomic effect of estrogen via cell surface membrane bound mERs, Ca2+signalling and kinases activated. E2: estrogen, ER: estrogen receptor, mER (mER-X, mERx): membrane bound estrogen receptor (-X and x), Gq-mER: G-protein coupled membrane bound estrogen receptor, GPER/GPR30: G-protein coupled estrogen receptor 1 / G-protein coupled receptor 30, TF: transcription factor, GF: growth factor
Paper: Hormone Replacement Therapy in Cancer Survivors – Review of the Literature. Tamás Deli, et al. Pathol Oncol Res. 2020;26(1):63-78. PMC7109141, F1
Pathway figure: Modes of action of estrogen receptors
